L-methionine biosynthesis via salvage pathway in Mycobacterium bovis (strain ATCC BAA-935 / AF2122/97)

Class: Amino-acid biosynthesis

Sub-pathway: S-methyl-5-thio-alpha-D-ribose 1-phosphate from S-methyl-5'-thioadenosine (hydrolase route)
Step 1 of 2: 5'-methylthioadenosine/S-adenosylhomocysteine nucleosidase, gene mtnN (BQ2027_MB0094), UniProt P67657, EC 3.2.2.9
  S-adenosyl-L-homocysteine + H2O = S-(5-deoxy-D-ribos-5-yl)-L-homocysteine + adenine [RHEA:17805]
  S-methyl-5'-thioadenosine + H2O = 5-(methylsulfanyl)-D-ribose + adenine [RHEA:13617]
  5'-deoxyadenosine + H2O => 5-deoxy-D-ribose + adenine [RHEA:29859]
  Evidence for the pathway: by similarity
